Source: MetaCyc pathway diagram

Processes:
1. 2 an oxidized c-type cytochrome [outer membrane-bounded periplasmic space] + 2 thiosulfate [outer membrane-bounded periplasmic space] => 2 a reduced c-type cytochrome [outer membrane-bounded periplasmic space] + tetrathionate [outer membrane-bounded periplasmic space] + 2 H+ [outer membrane-bounded periplasmic space]
   catalysed by: TsdA; thiosulfate dehydrogenase [outer membrane-bounded periplasmic space]; TsdA [outer membrane-bounded periplasmic space] (needs or is activated by heme b [outer membrane-bounded periplasmic space]) (inhibited by sulfite [outer membrane-bounded periplasmic space]); thiosulfate dehydrogenase (thiosulfate dehydrogenase β subunit, thiosulfate dehydrogenase α subunit)

Pathway name: thiosulfate oxidation I (to tetrathionate)

Identifier: THIOSULFOX-PWY
